Pathway: IMP biosynthesis via de novo pathway
Organism: Methanoculleus marisnigri (strain ATCC 35101 / DSM 1498 / JR1)

Class: Purine metabolism

Sub-pathway: 5-amino-1-(5-phospho-D-ribosyl)imidazole-4-carboxamide from 5-amino-1-(5-phospho-D-ribosyl)imidazole-4-carboxylate
Step 1 of 2: Phosphoribosylaminoimidazole-succinocarboxamide synthase, gene purC (Memar_1839), UniProt A3CWL5, EC 6.3.2.6
  5-amino-1-(5-phospho-D-ribosyl)imidazole-4-carboxylate + L-aspartate + ATP = (2S)-2-[5-amino-1-(5-phospho-beta-D-ribosyl)imidazole-4-carboxamido]succinate + ADP + phosphate + 2 H(+) [RHEA:22628]
  Evidence for the pathway: by sequence model

Sub-pathway: N(1)-(5-phospho-D-ribosyl)glycinamide from 5-phospho-alpha-D-ribose 1-diphosphate
Step 2 of 2: Phosphoribosylamine--glycine ligase, gene purD (Memar_1000), UniProt A3CU83, EC 6.3.4.13
  5-phospho-beta-D-ribosylamine + glycine + ATP = N(1)-(5-phospho-beta-D-ribosyl)glycinamide + ADP + phosphate + H(+) [RHEA:17453]
  Cofactors: Mg(2+), Mn(2+)
  Evidence for the pathway: by sequence model
